A lipid-related gene of Mus musculus (LIPID MAPS Proteome Database).

EC Number: 2.8.2.11
Catalytic Activity: 3'-phosphoadenylyl sulfate + a galactosylceramide = adenosine 3',5'-bisphosphate + a galactosylceramidesulfate.
Catalytic Activity: 3'-phosphoadenylyl sulfate + monogalactosylalkylacylglycerol = adenosine 3',5'-bisphosphate + monogalactosylalkylacylglycerol sulfate.
Function: Catalyzes the sulfation of membrane glycolipids. Seems to prefer beta-glycosides at the non-reducing termini of sugar chains attached to a lipid moiety. Catalyzes the synthesis of HSO3-3-galactosylceramide (sulfatide), a major lipid component of the myelin sheath and of HSO3-3-monogalactosylalkylacylglycerol (seminolipid), present in spermatocytes. Also acts on lactosylceramide, galactosyl 1-alkyl-2-sn-glycerol and galactosyl diacylglycerol (in vitro). {ECO:0000269 PubMed:11917099}.
Pathway: Lipid metabolism; sphingolipid metabolism.
Similarity: Belongs to the galactose-3-O-sulfotransferase family. {ECO:0000305}.
Subcellular Location: Golgi apparatus membrane {ECO:0000250}; Single-pass type II membrane protein {ECO:0000250}.
Tissue Specificity: Expressed in brain, testis, kidney, stomach, small intestine, liver, and lung. Not detected in heart, skeletal muscle, and spleen. {ECO:0000269 PubMed:10727929}.
KEGG pathways: Metabolic pathways; Sphingolipid metabolism
GO function: galactosylceramide sulfotransferase activity (IDA)
GO process: galactosylceramide biosynthetic process (IDA); glycolipid biosynthetic process (TAS); myelination (IMP); spermatogenesis (IMP)
GO component: Golgi membrane (TAS); integral component of membrane (ISS)
Domains: Galactose-3-O-sulfotransferase; P-loop containing nucleoside triphosphate hydrolase

The entry described above is Gal3st1, galactose-3-O-sulfotransferase 1 (Mus musculus).